# IGFL4
Organism: Homo sapiens
Identifier: Q6B9Z1
Protein name: Insulin growth factor-like family member 4

Regulation collected from pathway and interaction resources:
E2F4 (Transcription factor E2F4) regulates transcription of IGFL4 [HTRIdb; PMID 17531812]

Intercellular roles and location: ecm, ligand, secreted